MNXR165022: glutathione-dependent peroxiredoxin

Reaction: glutathione disulfide + an alcohol + H2O = 2 glutathione + a hydroperoxy-fatty-acyl-[lipid]
Not balanced or not checked.
Compounds:
- glutathione disulfide (MNXM1371191; chebi:58297), C20H30N6O12S2, charge -2, SMILES [NH3+][C@@H](CCC(=O)N[C@@H](CSSC[C@H](NC(=O)CC[C@H]([NH3+])C(=O)[O-])C(=O)NCC(=O)[O-])C(=O)NCC(=O)[O-])C(=O)[O-]
- an alcohol (MNXM730846; metacycM:Alcohols), H4O*, charge 0, SMILES [H]O[*]([H])([H])[H]
- H2O (WATER; mnx:WATER), H2O, charge 0, SMILES [H]O[H]
- glutathione (MNXM490899; chebi:57925), C10H16N3O6S, charge -1, SMILES [NH3+][C@@H](CCC(=O)N[C@@H](CS)C(=O)NCC(=O)[O-])C(=O)[O-]
- a hydroperoxy-fatty-acyl-[lipid] (MNXM730048; metacycM:A-LIPID-HYDROPEROXIDE), H4O2*, charge 0, SMILES [H]OO[*]([H])([H])[H]
EC numbers: 1.11.1.27 (glutathione-dependent peroxiredoxin)

The same reaction in each source database:
- MetaCyc RXN-20693: 2 glutathione + an organic hydroperoxide => glutathione disulfide + H2O + an alcohol
